Galactose metabolism in Shigella boydii serotype 4 (strain Sb227)

Class: Carbohydrate metabolism

Member: Galactokinase, gene galK (SBO_0612), UniProt Q324G2, EC 2.7.1.6
  alpha-D-galactose + ATP = alpha-D-galactose 1-phosphate + ADP + H(+) [RHEA:13553]
  Location: Cytoplasm
  Function: Catalyzes the transfer of the gamma-phosphate of ATP to D-galactose to form alpha-D-galactose-1-phosphate (Gal-1-P).
  Evidence for the pathway: by sequence model
